RHEA:58104: (14R,15S)-epoxy-(5Z,8Z,11Z)-eicosatrienoate + H2O = (14S,15S)-dihydroxy-(5Z,8Z,11Z)-eicosatrienoate

Participants:
- (14R,15S)-epoxy-(5Z,8Z,11Z)-eicosatrienoate [(14R,15S)-EET(1−)]: CHEBI:131965; formula C20H31O3, charge -1; SMILES CCCCC[C@@H]1O[C@@H]1C/C=C\C/C=C\C/C=C\CCCC(=O)[O-]
- H2O [water]: CHEBI:15377; formula H2O, charge 0; SMILES O
- (14S,15S)-dihydroxy-(5Z,8Z,11Z)-eicosatrienoate [(5Z,8Z,11Z,14S,15S)-14,15-dihydroxyicosatrienoate]: CHEBI:138006; formula C20H33O4, charge -1; SMILES CCCCC[C@H](O)[C@@H](O)C/C=C\C/C=C\C/C=C\CCCC(=O)[O-]
Reaction SMILES (left to right): CCCCC[C@@H]1O[C@@H]1C/C=C\C/C=C\C/C=C\CCCC(=O)[O-].[H]O[H]>>CCCCC[C@H](O)[C@@H](O)C/C=C\C/C=C\C/C=C\CCCC(=O)[O-]
Status: approved, chemically balanced.

Literature: PMID:7840649
